procyanidin B3
Homo sapiens, Comparative Toxicogenomics Database, MeSH C479581

Interactions in context:
- [[procyanidin B1 co-treated with procyanidin B3] co-treated with Catechin] results in increased expression of AQP3 mRNA (PMID 33294640)
